L-rhamnose metabolism: steps and enzymes across species

Class: Carbohydrate metabolism. Curated in 99 organisms.

Members:
- L-rhamnose mutarotase (EC 5.1.3.32), 99 proteins: alpha-L-rhamnose = beta-L-rhamnose
